a 1,2-diacyl-3-O-(beta-D-galactosyl)-sn-glycerol + H2O = a 2-acyl-3-O-(beta-D-galactosyl)-sn-glycerol + a fatty acid + H(+)
Rhea reaction RHEA:78075

Left side:
- a 1,2-diacyl-3-O-(beta-D-galactosyl)-sn-glycerol [1,2-diacyl-3-β-D-galactosyl-sn-glycerol]: CHEBI:17615; formula C11H16O10R2, charge 0; SMILES [1*]C(=O)OC[C@H](CO[C@@H]1O[C@H](CO)[C@H](O)[C@H](O)[C@H]1O)OC([2*])=O
- H2O [water]: CHEBI:15377; formula H2O, charge 0; SMILES O
Right side:
- a 2-acyl-3-O-(beta-D-galactosyl)-sn-glycerol [2-O-acyl-3-O-β-D-galactosyl-sn-glycerol]: CHEBI:18063; formula C10H17O9R, charge 0; SMILES *C(=O)O[C@H](CO)CO[C@@H]1O[C@H](CO)[C@H](O)[C@H](O)[C@H]1O
- a fatty acid [fatty acid anion]: CHEBI:28868; formula CO2R, charge -1; SMILES *C(=O)[O-]
- H(+) [hydron]: CHEBI:15378; formula H, charge 1; SMILES [H+]
Reaction SMILES (left to right): [1*]C(=O)OC[C@H](CO[C@@H]1O[C@H](CO)[C@H](O)[C@H](O)[C@H]1O)OC([2*])=O.[H]O[H]>>*C(=O)O[C@H](CO)CO[C@@H]1O[C@H](CO)[C@H](O)[C@H](O)[C@H]1O.*C(=O)[O-].[H+]
Status: preliminary, chemically balanced.
Specific form of: a 1,2-diacyl-3-O-(beta-D-galactosyl)-sn-glycerol + H2O = an acyl-3-O-(beta-D-galactosyl)-sn-glycerol + a fatty acid + H(+) (RHEA:57084)
